Phosphomannomutase 1 (gene PMM1, UniProt Q92871, HMDBP01608, locus 22q13.2); also called PMM 1, PMMH-22

Organism: Homo sapiens
Type: enzyme
EC: 5.4.2.8
Location: Cytoplasm
General function: Involved in metal ion binding
Specific function: Involved in the synthesis of the GDP-mannose and dolichol-phosphate-mannose required for a number of critical mannosyl transfer reactions. In addition, may be responsible for the degradation of glucose-1,6-bisphosphate in ischemic brain.
Domains: PMM (PF03332)

Reactions:
D-Mannose 1-phosphate = Mannose 6-phosphate (experimental data)
Mannose 6-phosphate = D-Mannose 1-phosphate (experimental data; R01818)

Associated metabolites:
Mannose 6-phosphate; D-Mannose 1-phosphate

Pathways:
Amino sugar and nucleotide sugar metabolism (map00520); Fructose and mannose metabolism (map00051); Fructose and mannose metabolism (map00051); Fructose intolerance, hereditary (SMP00725); Fructosuria (SMP00561); GDP-alpha-D-mannose biosynthesis

Gene Ontology:
Biological process: dolichol-linked oligosaccharide biosynthetic process; post-translational protein modification; protein N-linked glycosylation via asparagine; GDP-mannose biosynthetic process; mannose biosynthetic process; mannose metabolic process
Cellular component: cytosol; neuronal cell body
Component: cell part; intracellular part; cytoplasm
Function: phosphomannomutase activity; intramolecular transferase activity; isomerase activity; intramolecular transferase activity, phosphotransferases; catalytic activity
Molecular function: phosphomannomutase activity; metal ion binding
Process: metabolic process; small molecule metabolic process; alcohol metabolic process; monosaccharide metabolic process; hexose metabolic process; mannose biosynthetic process; mannose metabolic process

References:
PMID 15489334, PMID 10591208, PMID 15461802, PMID 16540464, PMID 9070917, PMID 9119384